Curated chemical-gene interactions, Comparative Toxicogenomics Database
Organism: Mus musculus

Interactions in context:
- the compound inhibits the reaction [Dibutyl Phthalate promotes the reaction [[Streptozocin co-treated with Dietary Fats] results in decreased expression of PIK3CB protein]] (PMID 29526571)
- the compound inhibits the reaction [[Streptozocin co-treated with Dietary Fats] results in decreased expression of PIK3CB protein] (PMID 29526571)
- the compound inhibits the reaction [Dibutyl Phthalate promotes the reaction [[Streptozocin co-treated with Dietary Fats] results in decreased expression of SLC2A2 protein]] (PMID 29526571)

Effects on cell and tissue processes:
- the compound inhibits the reaction [Dibutyl Phthalate promotes the reaction [[Streptozocin co-treated with Dietary Fats] results in decreased activation of protein kinase B activity]], in Pancreas (PMID 29526571)
- the compound inhibits the reaction [[Streptozocin co-treated with Dietary Fats] results in decreased activation of protein kinase B activity], in Pancreas (PMID 29526571)
- the compound inhibits the reaction [[Streptozocin co-treated with Dietary Fats] results in increased negative regulation of insulin receptor signaling pathway], in Pancreas (PMID 29526571)
- the compound inhibits the reaction [Dibutyl Phthalate results in increased negative regulation of insulin secretion], in Blood (PMID 29526571)
- the compound inhibits the reaction [[Streptozocin co-treated with Dietary Fats] results in increased negative regulation of phosphatidylinositol 3-kinase signaling], in Pancreas (PMID 29526571)
- the compound inhibits the reaction [Dibutyl Phthalate promotes the reaction [[Streptozocin co-treated with Dietary Fats] results in decreased positive regulation of glucose import]], in Blood (PMID 29526571)
- the compound inhibits the reaction [[Streptozocin co-treated with Dietary Fats] results in decreased positive regulation of glucose import], in Blood (PMID 29526571)
- the compound inhibits the reaction [Dibutyl Phthalate promotes the reaction [[Streptozocin co-treated with Dietary Fats] results in increased positive regulation of lymphocyte chemotaxis]], in Pancreas (PMID 29526571)
- the compound inhibits the reaction [[Streptozocin co-treated with Dietary Fats] results in increased positive regulation of lymphocyte chemotaxis], in Pancreas (PMID 29526571)

Compound: L 783281 (MeSH C119066)
